Polypeptide chain elongation in Desulfotalea psychrophila (strain LSv54 / DSM 12343)

Class: Protein biosynthesis

Member: Elongation factor P, gene efp (DP0845), UniProt Q6APZ9
  Location: Cytoplasm
  Function: Involved in peptide bond synthesis. Stimulates efficient translation and peptide-bond synthesis on native or reconstituted 70S ribosomes in vitro. Probably functions indirectly by altering the affinity of the ribosome for aminoacyl-tRNA, thus increasing their reactivity as acceptors for peptidyl transferase.
  Evidence for the pathway: by sequence model
